Pathway figure: Beta-adrenergic signaling pathway
Paper: β-Adrenergic Signaling in Lung Cancer: A Potential Role for Beta-Blockers. Monique B. Nilsson, et al. J Neuroimmune Pharmacol. ;15(1):27-36. PMC8040661, F2

Caption: The β-adrenergic signaling pathway. Catacolamines, epinephrine and norepinephrine, act on b-adrenergic receptors expressed on normal tissue or tumor cells, which mediates activation of adenlylyl cyclase. This results in a transient flux in intracellular cAMP resulting in activation of the PKA and MAPK pathways. As a result, transcriptional regulators including CREB, AP-1 and Ets family transcription factors become active which in turn can modulate the expression of numerous genes involved in inflammation and angiogenesis.
